# transposase
KEGG ortholog K07484

Functional classification:
KEGG Orthology (KO) > Not Included in Pathway or Brite > Unclassified: genetic information processing > Replication and repair

Cross-references:
COG: COG3436
